# Nalpha-(beta-alanyl)-L-histidine hydrolase
KEGG reaction R01166

[Equation]
Carnosine + H2O <=> beta-Alanine + L-Histidine

[Compounds]
H2O (C00001, H2O)
beta-Alanine (C00099, C3H7NO2)
L-Histidine (C00135, C6H9N3O2)
Carnosine (C00386, C9H14N4O3)

[Substrate-product pairs]
L-Histidine / Carnosine (RC00064)
beta-Alanine / Carnosine (RC00090)

[Pathways]
Histidine metabolism (map00340)
beta-Alanine metabolism (map00410)
Metabolic pathways (map01100)

[Enzymes]
cytosol nonspecific dipeptidase (EC 3.4.13.18)
beta-Ala-His dipeptidase (EC 3.4.13.20)

[Orthologs]
beta-Ala-His dipeptidase (CNDP1, K05604): human CNDP1
cytosolic nonspecific dipeptidase (CNDP2, K08660): human CNDP2

[Cross-references]
RHEA: 59363
